MNXR137381: Nucleoside triphosphatase

Reaction: 2 H(+) (MNXM1) + 2'-deoxyguanosine (MNXM647) + 3 phosphate (MNXM9) = dGTP (MNXM344) + 3 H2O (WATER)
Mass and charge balanced.

The same reaction in each source database:
- ModelSEED rxn13140 (Nucleoside triphosphatase; U40): 3 H2O + dGTP = 3 Phosphate + 3 H+ + Deoxyguanosine
